L-homoarginine(in) + L-ornithine(out) = L-homoarginine(out) + L-ornithine(in)
Rhea reaction RHEA:70819

Participants:
- L-homoarginine [L-homoarginine(1+)] (inside): CHEBI:143006; formula C7H17N4O2, charge 1; SMILES NC(=[NH2+])NCCCC[C@H]([NH3+])C(=O)[O-]
- L-ornithine [L-ornithinium(1+)] (outside): CHEBI:46911; formula C5H13N2O2, charge 1; SMILES [NH3+]CCC[C@H]([NH3+])C(=O)[O-]
- L-homoarginine [L-homoarginine(1+)] (outside): CHEBI:143006; formula C7H17N4O2, charge 1; SMILES NC(=[NH2+])NCCCC[C@H]([NH3+])C(=O)[O-]
- L-ornithine [L-ornithinium(1+)] (inside): CHEBI:46911; formula C5H13N2O2, charge 1; SMILES [NH3+]CCC[C@H]([NH3+])C(=O)[O-]
Reaction SMILES (left to right): NC(=[NH2+])NCCCC[C@H]([NH3+])C(=O)[O-].[NH3+]CCC[C@H]([NH3+])C(=O)[O-]>>NC(=[NH2+])NCCCC[C@H]([NH3+])C(=O)[O-].[NH3+]CCC[C@H]([NH3+])C(=O)[O-]
Status: approved, transport across a membrane, chemically balanced.

Enzymes curated in Swiss-Prot (1 proteins, 1 organisms):
- Homo sapiens (Human): SLC25A2, Mitochondrial ornithine transporter 2 (Q9BXI2; experimental; PMID:12807890)

Literature: PMID:12807890
